superpathway of isoflavonoids (via naringenin)

Organisms with evidence: Cicer arietinum, Glycyrrhiza glabra, Lotus japonicus, Lupinus albus, Medicago sativa, Pueraria montana, Trifolium pratense
Source: PlantCyc 17.0

Reactions in order:
[isoflavonoid biosynthesis II]
1. (2S)-naringenin + 2-oxoglutarate + dioxygen => apigenin + succinate + CO2 + H2O + H+ (EC 1.14.20.5; RXN-7686)
   enzyme: flavone synthase [Equisetum arvense], encoded by FNS; evidence: PMID 21353683. Note: Enzyme extract from infertile shoots of E. arvense was gel filtered and the fraction was radioactively labeled for flavonoid products. The enzyme fractions were then analyzed on TLC and autoradiography followed by biochemical characterization. The addition of Fe2+, 2 oxolgutarate and ascorbate to the labeled naringenin produced the different flavonoids the direct desaturation of naringenin is catalyzed by flavone synthase (FNS) to form apigenin. This is first report of the isolation of FNS from a in a non apiaceae member.
   enzyme: naringenin 2-oxoglutarate oxygen oxidoreductase [Oryza sativa], encoded by FNS I-1; evidence: PMID 18304453. Note: Utilizing the sequence of the Petroselinum crispum flavone synthase I the TIGR rice index was screened and a gene (FNS I-1) encoding a rice flavone synthase I identified. The cDNA was cloned, expressed in Escherichia coli and the protein purified to homogeneity. The flavone synthase I catalyzed efficiently the introduction of the double bond (C2-C3) to the flavanone (S)-naringenin producing the flavone apigenin in the process. The (R)-naringenin was only converted at 13% of the catalytic activity of (S)-naringenin. The FNS I-1 from rice is the first flavone synthase I characterized outside the Apiaceae family.
   enzyme: flavone synthase [Glycyrrhiza echinata], encoded by PcFSI; inhibited by Zn2+, Cu2+, 2,4-pyridinedicarboxylate; evidence: PMID 11524111
2. (2S)-naringenin + a reduced [NADPH-hemoprotein reductase] + dioxygen => apigenin + an oxidized [NADPH-hemoprotein reductase] + H2O + H+ (EC 1.14.19.76; RXN-7650)
   enzyme: apigenin synthase [Oryza sativa], encoded by CYP93G1 (Os04g0101400); evidence: PMID 24843076. Note: In dicots, genes encoding EC 1.14.14.162, flavanone 2-hydroxylase and EC 1.14.19.76, flavone synthase II are very similar. A BLASTP search of the rice proteome for sequences with closest homology to CYP93G2, which encodes a flavanone 2-hydroxylase, identifed the CYP93G1 gene as a potential candidate for encoding EC 1.14.19.76, flavone synthase II. Like CYP93G2, with which it shares 60% identity, the CYP93G1 gene encodes a cytochrome P450 protein containing diagnostic signatures of a Pro hinge region, an oxygen-binding pocket, and a heme-binding motif. To characterize the protein, the coding region of the gene was expressed in the yeast Saccharomyces cerevisiae, and microsomes prepared from recombinant yeast cells were incubated with flavanone substrates in the presence of NADPH. CYP93G1-expressing microsomes catalyzed the conversion of (2S)-naringenin to apigenin and (2S)-eriodictyol to luteolin. In addition, the coding sequence of CYP93G1 was placed under the control of the cauliflower mosaic virus 35S promoter and transformed into the Arabidopsis thaliana transparent F3H mutant, which lacks EC 1.14.11.9, flavanone 3-dioxygenase. In addition, rice genes encoding EC 1.14.20.5, flavone synthase I were also transformed into the mutants. HPLC-MS/MS analysis detected the presence of the flavones apigenin, luteolin, and chrysoeriol (which are not naturally present in Arabidopsis) only in the CYP93G1 transgenic plants. The plants also contained different O-glycosides of the flavones. A mutant rice line lacking the gene function was derived from a hemizygous insertion parent that harbors a T-DNA insertion in the second exon of the gene. The mutants lacked tricin and its O-glycosides, and instead showed significant increases (2- to 60-fold) in the accumulation of different flavone C-glycosides. Thus CYP93G1 is essential for the biosynthesis of tricin-derived metabolites.
   enzyme: flavone synthase [Glycyrrhiza echinata], encoded by CYP93B2; inhibited by ancymidol, Fe2+; evidence: PMID 10652133. Note: The cDNA encoding flavone synthase II (CYP93B2) was isolated from Gerbera hybrida and its molecular function determined in yeast following recombinant expression of the protein. It has been shown for the first time that a gene (FNS) is directly correlated with an enzyme activity allocated to flavone biosynthesis but only in lines with dominant wild-type alleles and not recessive alleles (fns fns). The enzyme is an cytochrome P450 dependent monooxygenase catalyzing the 2,3-desaturation of flavanones such as naringenin and eriodictyol to form the corresponding flavones apigenin and luteolin, respectively.
   enzyme: apigenin synthase [Ocimum basilicum], encoded by CYP93B23; evidence: PMID 23184958. Note: CYP93B23 is a cytochrome p450 monooxygenase capabable of catalyzing the formation of apigenin from (2R)-naringenin when expressed in yeast microsomes. It also shows significantly lower levels of activty against sarukanetin (25%) and carthamidin-7-methyl ether (5%) while showing no activity against carthamidin-7-methyl ether under the same conditions.
3. apigenin + a reduced [NADPH-hemoprotein reductase] + H+ + dioxygen => (2R,3S)-2,4',5,7-tetrahydroxyisoflavanone + an oxidized [NADPH-hemoprotein reductase] + H2O (EC 1.14.14.87; RXN-7750)
   no enzyme is linked to this step in the database
   follows step 1
4. (2S)-naringenin + dioxygen + a reduced [NADPH-hemoprotein reductase] => (2R,3S)-2,4',5,7-tetrahydroxyisoflavanone + an oxidized [NADPH-hemoprotein reductase] + H2O (EC 1.14.14.87; RXN-1541)
   enzyme: naringenin,NADPH:oxygen oxidoreductase [Glycine max], encoded by IFS1; inhibited by ancymidol, ketoconazole, tetcyclacis, 1-(4-trifluormethyl)-2-(1,2,4-triazolyl-(1) )-3-(5-methyl-l,3-dioxan-5-yl)-propen-3-ol
   enzyme: naringenin 2-hydroxylase [Oryza sativa], encoded by CYP93G2; evidence: PMID 20647377. Note: The P450 monoxygenase CYP93G2 was analyzed by recombinant enzyme assays and with transgenic arabidopsis and in a CYP93G2 T-DNA insertion mutant rice. The expressed protein is closely related to Sorghum CYP93G3 with 69.7% sequence identity, has 518 amino acids with a signature sequences of a pro hinge region, an oxygen-binding pocket and a heme-binding motif of P450 enzymes.
   follows step 2, 1
5. (2R,3S)-2,4',5,7-tetrahydroxyisoflavanone + S-adenosyl-L-methionine => (2R,3S)-2,5,7-trihydroxy-4'-methoxyisoflavanone + S-adenosyl-L-homocysteine (EC 2.1.1; RXN-5501)
   enzyme: 2-hydroxyisoflavanone naringenin 4'-O-methyltransferase [Glycyrrhiza echinata], gene not recorded; evidence: PMID 15734910. Note: Reactions that produce the reactant and utilize the product of the reaction catalyzed by this putative enzyme are present in Glycyrrhiza echinata [PMID 10557230, 15734910]. This suggests that this reaction occurs in this species, carried out by a hydroxyisoflavanone 4'-O-methyltransferase, but this enzymatic activity has not been demonstrated to date. Nor have any feeding studies shown the conversion 2-hydroxyisoflavanone naringen to 2,5,7-trihydroxy-4'-methoxyisoflavanone. But, this product can be converted to biochanin A by the HDIM enzyme from Glycyrrhiza echinata.
   follows step 3
6. (2R,3S)-2,5,7-trihydroxy-4'-methoxyisoflavanone => biochanin-A + H2O (RXN-5502)
   enzyme: 2,7,5-trihydroxy-4'-methoxyisoflavanone dehydratase [Glycyrrhiza echinata], encoded by HIDM
7. (2R,3S)-2,4',5,7-tetrahydroxyisoflavanone => genistein + H2O (EC 4.2.1.105; RXN-3303)
   enzyme: 2-hydroxyisoflavanone naringenin hydro-lyase (genistein-forming) [Glycine max], encoded by HIDH
   enzyme: 2-hydroxyisoflavanone dehydratase [Glycyrrhiza echinata], gene not recorded
   follows step 3, 4
8. genistein + S-adenosyl-L-methionine => biochanin-A + S-adenosyl-L-homocysteine (EC 2.1.1.46; RXN-3645)
   enzyme: genistein 4'-O-methyltransferase [Dianthus caryophyllus], gene not recorded (protein flavonoid 4'-O-methyltransferase); inhibited by iodoacetamide, mercuriphenyl acetate; evidence: PMID 12899699. Note: A O-methyltransferase activity which specifically O-methylated the 4'-position (B-ring) of flavonoids was identified, purified to homogeneity and characterized from tissues of Dianthus caryophyllus. The activity of the flavonoid 4'-O-methyltransferase was inducible and increased significantly after tissue inoculation with the phytopathogenic fungus Fusarium oxysporum f. sp. Dianthi (Fod). The 4'-O-methyltransferase did not act on hydroxybenzoic acids and hydroxycinnamic acids and also showed no activity with flavonoid substrates having an contiguous hydroxyl group next to the hydroxylated 4'-position such as quercetin. The best in vitro substrate for the flavonoid 4'-O-methyltransferase was kaempferol yielding kaempferide followed by apigenin producing acacetin. With considerably lower efficiency genistein was accepted as substrate forming biochanin-A. However, the unusual activity of an OMT with isoflavones and the observed methylation at the 4'-position of polyglycosylated derivatives of kaempferol emphasizes the importance of the sole hydroxyl group at 4' for substrate recognition and binding. The enzyme reaction was characterized as a bi-substrate reaction indicating a Ping-Pong mechanism. The enzyme was proposed to be involved in plant defense rather than playing a structural role as it catalyzes kaempferide an precursor of the Dianthus phytoalexin kaempferide triglycoside.
   enzyme: isoflavone-4'-O-methyltransferase [Glycyrrhiza echinata], gene not recorded
9. biochanin-A + dioxygen + a reduced [NADPH-hemoprotein reductase] => pratensein + an oxidized [NADPH-hemoprotein reductase] + H2O (EC 1.14.14.88; RXN-3761)
   enzyme: isoflavone 3'-hydroxylase [Glycyrrhiza echinata], gene not recorded; activated by BAS 110 (allosteric), juglone (allosteric), tetcyclacis (allosteric)
   follows step 6
10. genistein + S-adenosyl-L-methionine => prunetin + S-adenosyl-L-homocysteine (EC 2.1.1.150; RXN-3642)
   enzyme: isoflavone-7-O-methyltransferase [Glycyrrhiza echinata], gene not recorded
   follows step 7
[kievitone biosynthesis]
11. 2'-hydroxygenistein + prenyl pyrophosphate => 2,3-dehydrokievitone + pyrophosphate (EC 2.5.1; RXN-7226)
   enzyme: DMAPP:isoflavone dimethylallyl transferase [Lupinus albus], gene not recorded
12. 2'-hydroxygenistein + NADPH + H+ => dalbergioidin + NADP+ (EC 1.3.1.51; RXN-7224)
   no enzyme is linked to this step in the database
13. dalbergioidin + prenyl pyrophosphate => kievitone + pyrophosphate (RXN-7225)
   no enzyme is linked to this step in the database
14. H+ + 2,3-dehydrokievitone + NADPH => kievitone + NADP+ (RXN-7227)
   no enzyme is linked to this step in the database
   follows step 11
[wighteone and luteone biosynthesis]
15. genistein + prenyl pyrophosphate => lupiwighteone + pyrophosphate (EC 2.5.1; RXN-7781)
   no enzyme is linked to this step in the database
16. genistein + prenyl pyrophosphate => isowighteone + pyrophosphate (EC 2.5.1; RXN-7780)
   no enzyme is linked to this step in the database
17. genistein + a reduced [NADPH-hemoprotein reductase] + dioxygen => 2'-hydroxygenistein + an oxidized [NADPH-hemoprotein reductase] + H2O (EC 1.14.14.90; RXN-7141)
   enzyme: isoflavone-2'-hydroxylase [Glycyrrhiza glabra], encoded by CYP81E1
   follows step 15
18. 2'-hydroxygenistein + prenyl pyrophosphate => phaseoluteone + pyrophosphate (EC 2.5.1; RXN-7779)
   no enzyme is linked to this step in the database
19. 2'-hydroxygenistein + prenyl pyrophosphate => luteone + pyrophosphate (EC 2.5.1; RXN-7142)
   enzyme: DMAPP:isoflavone dimethylallyl transferase [Lupinus albus], gene not recorded
   follows step 17
20. genistein + prenyl pyrophosphate => wighteone + pyrophosphate (EC 2.5.1; RXN-7143)
   enzyme: DMAPP:isoflavone dimethylallyl transferase [Lupinus albus], gene not recorded
   follows step 15, 16

Genes (11): FNS, FNS I-1, PcFSI, CYP93G1, CYP93B2, CYP93B23, IFS1, CYP93G2, HIDM, HIDH, CYP81E1

Identifier: PWY-3097
Pathway class: Isoflavonoid Biosynthesis
Sub-pathways: isoflavonoid biosynthesis II; kievitone biosynthesis; wighteone and luteone biosynthesis
Linked pathways: (2S)-naringenin -> flavonoid biosynthesis
Expected taxonomic range: Fabaceae
References: PMID 3956488, 9790908, 3996394, 11140607

Summary:
General background: Isoflavonoids comprise a large group of secondary metabolites involved in plant-pathogen and plant-animal chemical warfare. These compounds are also involved in establishing the symbiotic relationship between legumes and rhizobial bacteria. Isoflavonoids are restrictive distributed in the plant kingdom, being mostly biosynthesized in plants of the subfamily Papilionoideae of the Leguminosae. Much of the interest in these secondary metabolites is based upon the finding that isoflavones and related compounds can act as estrogens in humans. Consequently, those compounds have now been termed phytoestrogens. In view of their perceived chemopreventive activities against hormone-dependent cancers, cardiovascular disease, and postmenopausal ailments, isoflavonoids are considered as major targets for metabolic engineering. Isoflavones represent the largest group of natural isoflavonoids, with some 364 known aglycones reported. Their synthesis from flavanones is catalyzed by isoflavone synthase, a cytochrome P450 - dependent monooxygenase. Isoflavones (daidzein, genistein) are common precursor in the biosynthesis of antimicrobial phytoalexins (de novo synthesis) and phytoanticipins (pre-formed infectional inhibitors) in legumes. They also play a major role in establishing the symbiotic relationship between the plant and rhizobial bacteria as chemoattractants for the bacteria and inducers of nod gene expression. About the pathway: Wighteone and luteone are complex prenylated isoflavones frequently found within the tribe Phaseolae of the legume family. Their isomers isowighteone and lupiwighteone as well as phaseoluteone have also been isolated from various legume plants. Monoprenylated isoflavones are both involved in defense mechanisms against pathogens and nod gene induction. Prenylated isoflavones such as wighteone and luteone along with the prenylated isoflavanone kievitone have been observed to be more active against pathogens then their non-prenylated analogues (dalbergioidin, genistein, 2'-hydroxygenistein). The hydroxylation of genistein is carried out by the isoflavone-2'-hydroxylase (I2'H). However, the enzyme(s) isolated from different species have demonstrated various substrate preferences. While I2'H does not hydroxylate genistein in chickpea the 2'-hydroxylation is carried out in soybean [PMID 3956488] and licorice [PMID 9790908]. The intermediate 2'-hydroxygenistein is a branch point leading to the biosynthesis of prenylated isoflavanones such as dalbergioidin and kievitone. Kievitone is a complex prenylated isoflavanol and together with the pterocarpan phaseollin (phaseollin biosynthesis) one of the major phytoalexins present in the subtribe Phaseolinae of the legume family. Kievitone is strongly induced upon wounding and elicitors [PMID 3996394] and under the influence of abscisic acid as demonstrated in light-grown cotyledons of Phaseolus vulgaris. The isoflavone 2,3-dehydrokievitone has been found frequently in annual (Phaseolus spec. - and perennial plants (Erythrina sacleuxii - [PMID 11140607]). The occurrence of 2,3- dehydrokievitone has been discussed as evidence for an alternative route leading to kievitone where the order of prenylation and reduction is reversed (both routes are displayed in the pathway). The prenyltransferase reaction seems to be the pathway-specific and determinative step for the formation of the end-products kievitone and phaseollin, respectively. There is evidence that substrate-specific prenyltransferases are involved in kievitone and phaseollin biosynthesis. The enzyme catalyzing the prenylation of (-)-3,9-dihydroxypterocarpan (DHP) to phaseollidin is specific for the 10-position of DHP and does not prenylate isoflavanone whereas the monprenylation of isoflavones such as genistein and their 2'-hydroxy derivative has been reported in Lupinus albus.
